Fludorex (USAN)
KEGG drug D04205

Properties:
- Formula: C11H14F3NO
- Exact mass: 233.1027
- Mol weight: 233.23

Efficacy:
- Anti-emetic, Appetite suppressant

Class:
- Gastrointestinal agent
- DG01705  Anoretic
- DG01704  Phenethylamine anorexic

Classification:
- Drug groups > Gastrointestinal agent > DG01705  Anoretic > DG01704  Phenethylamine anorexic

Cross-references:
- CAS: 15221-81-5
- PubChem: 47206151
- LigandBox: D04205
- NIKKAJI: J8.534K
